Organism: Homo sapiens
Modification: phosphorylation

Substrates and sites (the sources may list a subunit or partner of the modifying enzyme):
ABCA1: Ser2054 [PhosphoSite, SIGNOR; PMID 12196520]
AGO2: Tyr393 [PhosphoSite, REACH, SIGNOR, Sparser; PMID 24865524, 25036361, 25137592, 25175024, 25315999, 25660948, 25998712, 26284139, 26865249, 27701455, 28683311, 29234933, 29253018, 29587176, 30305728, 31585876, 31981897, 32446890, 32499547]
ANXA1: Tyr21 [HPRD, KEA, PhosphoSite, SIGNOR, Sparser, dbPTM, phosphoELM; PMID 2457390, 3020049, 24103589, 34208346, 9223619, 17081983]
ASAP3: Tyr34 [PhosphoSite, SIGNOR; PMID 23776207]
ATM: Tyr370 [PhosphoSite, REACH, RLIMS-P, SIGNOR; PMID 25601159]
AXL: Tyr779 [RLIMS-P, SIGNOR, Sparser; PMID 27775700]
BECN1: Tyr229 [PhosphoSite, REACH, Sparser; PMID 26071895, 26546165, 26692106, 29152075, 30370269, 34204202]; Tyr233 [PhosphoSite, REACH, SIGNOR, Sparser; PMID 24034250, 26071895, 26546165, 26692106, 29152075, 30370269, 31752345]; Tyr352 [PhosphoSite, REACH, Sparser; PMID 26071895, 26546165, 26692106, 28085066, 29152075]
CALM1: Tyr100 [BEL-Large-Corpus, HPRD, KEA, PhosphoSite, SIGNOR, Sparser, phosphoELM; PMID 12153558, 16497976, 17016520, 17287340, 17389395, 18578522, 18669648, 18707149, 19901323, 20068231, 15592455, 2843348, 7925415, 8639568, 15212693, 15866726, 3415247]
CALM2: Tyr100 [BEL-Large-Corpus, HPRD, KEA, PhosphoSite, SIGNOR, Sparser, phosphoELM; PMID 12153558, 16497976, 17016520, 17287340, 17389395, 18578522, 18669648, 18707149, 19901323, 20068231, 15592455, 2843348, 7925415, 8639568, 15212693, 15866726, 3415247]
CALM3: Tyr100 [BEL-Large-Corpus, HPRD, KEA, PhosphoSite, SIGNOR, Sparser, phosphoELM; PMID 12153558, 16497976, 17016520, 17287340, 17389395, 18578522, 18669648, 18707149, 19901323, 20068231, 15592455, 2843348, 7925415, 8639568, 15212693, 15866726, 3415247]
CBL: Tyr371 [BEL-Large-Corpus, KEA, Li2012, PhosphoSite, REACH; PMID 10635327, 11997497, 11448952, 15212693, 29920512]; Tyr700 [HPRD, KEA, PhosphoSite, phosphoELM; PMID 11239464, 11994282, 15556646, 16497976, 17389395, 10829062, 11997497, 12522270, 9102067, 9525940]; Tyr731 [HPRD, KEA, PhosphoSite, RLIMS-P, phosphoELM; PMID 10092522, 10799548, 11239464, 11994282, 9890970, 10934191, 12604776, 9525940, 25301722]; Tyr774 [HPRD, KEA, PhosphoSite, phosphoELM; PMID 11239464, 11994282, 15556646, 10829062, 12522270, 12604776]
CCDC50: Tyr217 [PhosphoSite, SIGNOR; PMID 19059208]; Tyr279 [PhosphoSite, SIGNOR; PMID 19059208]; Tyr304 [PhosphoSite, SIGNOR; PMID 19059208]; Tyr393 [PhosphoSite]; Tyr455 [HPRD, PhosphoSite]; Tyr480 [PhosphoSite]
CCDC88A: Tyr1765 [PhosphoSite, REACH, Sparser; PMID 25707853]; Tyr1799 [PhosphoSite, REACH, Sparser; PMID 25707853]
CCDC88C: Tyr2025 [PhosphoSite, REACH; PMID 29487190]
CRK: Tyr221 [BEL-Large-Corpus, HPRD, KEA, Li2012, PhosphoSite, REACH, SIGNOR, Sparser, phosphoELM; PMID 11956190, 12198159, 17016520, 20068231, 8875975, 9480911, 9642287, 8194526, 9480991, 15212693, 17399949, 21602891, 26656091]
CTNNB1: Tyr142 [PhosphoSite, REACH, SIGNOR, Sparser; PMID 22558232, 33605517]; Tyr654 [BEL-Large-Corpus, HPRD, PhosphoSite, REACH, SIGNOR, Sparser, phosphoELM; PMID 16099633, 20858269, 21532887, 21903109, 22247700, 22480520, 24816560, 25164010, 26509276, 28035485, 29125798, 32346535]
CTNND1: Tyr228 [HPRD, KEA, PhosphoSite, REACH, SIGNOR, Sparser, phosphoELM; PMID 14996911, 17016520, 17389395, 20068231, 20974127, 23481205, 26067913]
DOCK1: Ser1250 [REACH, SIGNOR, Sparser; PMID 23728337, 25022758]
[this protein]: Tyr869 [HPRD, PhosphoSite, REACH, RLIMS-P, SIGNOR, phosphoELM; PMID 10653583, 11250708, 14568001, 16122376, 19305428, 19518076, 19935697, 20651333, 20831657, 23066441, 23349873, 23702846, 24677053, 24843831, 25301722, 25303742, 26325669, 26771606, 30279968, 31588230]; Tyr1016 [BEL-Large-Corpus, HPRD, KEA, Li2012, PhosphoSite, RLIMS-P, SIGNOR, phosphoELM; PMID 15302935, 15618223, 16799092, 7680558, 8845374, 10413509, 10653583, 12586341, 15212693, 16122376, 16402038, 16414009, 1688559, 18253097, 18460189, 19240716, 26442853, 27900366, 8408058]; Tyr1069 [BEL-Large-Corpus, HPRD, KEA, Li2012, PhosphoSite, RLIMS-P, SIGNOR, phosphoELM; PMID 10635327, 16799092, 17016520, 17389395, 18669648, 18691976, 9363897, 15302935, 17081983, 15864276, 20831657, 22438585, 23051738, 26583948, 27716204, 28198003]; Tyr1092 [BEL-Large-Corpus, HPRD, KEA, Li2012, PhosphoSite, REACH, RLIMS-P, SIGNOR, phosphoELM; PMID 11983694, 16799092, 17016520, 8845374, 15302935, 17081983, 10653583, 12700278, 12972402, 15163624, 15212693, 15737014, 15841081, 15864276, 15951569, 16122376, 16402038, 19129184, 19804359, 2022652, 20639532, 20942962, 21731744, 22111840, 22247545, 23027125, 23051738, 23066441, 23349873, 23613900, 23688423, 23825523, 23838182, 23866081, 23912460, 24036214, 24223799, 24244711, 24496106, 25303742, 25421240, 25716690, 25790232, 25893308, 26375053, 26609808, 26799187, 27598772, 27830833, 28407693, 28787001, 7993895, 8225779]; Tyr1110 [BEL-Large-Corpus, HPRD, KEA, Li2012, PhosphoSite, REACH, RLIMS-P, SIGNOR, Sparser, phosphoELM; PMID 16729043, 16799092, 17016520, 18707149, 8845374, 15302935, 10653583, 14760089, 15864276, 16122376, 17409862, 19151764, 19935697, 25303742, 2543678, 26274523, 26921391, 7518560]; Tyr1172 [HPRD, KEA, Li2012, PhosphoSite, RLIMS-P, SIGNOR, phosphoELM; PMID 16729043, 16799092, 17016520, 17389395, 19651622, 8845374, 15302935, 15901825, 17081983, 10653583, 12454019, 16122376, 2022651, 23626467, 23702846, 24758412, 8408058, 9544989]; Tyr1197 [HPRD, KEA, Li2012, PhosphoSite, REACH, RLIMS-P, SIGNOR, phosphoELM; PMID 16729043, 16799092, 17016520, 17389395, 17426253, 18691976, 20068231, 8845374, 15302935, 15901825, 17081983, 10473558, 10653583, 11907028, 12527890, 15647109, 16122376, 16788692, 17226785, 18460189, 19168569, 19997103, 2022651, 21258366, 22290080, 23066441, 23166750, 23527233, 23604425, 23942551, 25232008, 26370283, 26549523, 27930693, 28137309, 28290473, 7864629]
EPB41: Tyr418 [HPRD, KEA, PhosphoSite; PMID 1647028]; Tyr437 [HPRD, KEA; PMID 1647028]; Tyr660 [HPRD, KEA, PhosphoSite, SIGNOR, dbPTM, phosphoELM; PMID 1647028, 2171679]
EPS15: Tyr849 [BEL-Large-Corpus, HPRD, KEA, PhosphoSite, REACH, RLIMS-P, SIGNOR, Sparser, dbPTM, phosphoELM; PMID 10953014, 17016520, 17389395, 15951569, 19583965, 24269888, 25260758, 19534553, 19690332]
ERBB2: Tyr1218 [HPRD, KEA; PMID 11500516, 17389395, 17426253, 12354693, 1706616, 17081983]; Tyr1248 [BEL-Large-Corpus, HPRD, KEA, PhosphoSite, RLIMS-P, SIGNOR, phosphoELM; PMID 12354693, 1706616, 17389395, 17426253, 11500516, 17081983, 15951569, 24355130]
ERBB3: Tyr1276 [SIGNOR; PMID 7929151]; Tyr1289 [SIGNOR; PMID 7929151]
ERRFI1: Tyr394 [REACH, RLIMS-P, SIGNOR, Sparser; PMID 26280531, 28911855, 29574142]
EZR: Tyr146 [BEL-Large-Corpus, HPRD, KEA, PhosphoSite, SIGNOR, phosphoELM; PMID 12560083, 1382070, 10377409, 15212693, 15647376]; Tyr354 [BEL-Large-Corpus, HPRD, KEA, Li2012, PhosphoSite, SIGNOR, phosphoELM; PMID 1382070, 10377409, 15647376]
GAB1: Tyr285 [BEL-Large-Corpus, HPRD, KEA, PhosphoSite, SIGNOR, phosphoELM; PMID 10734310, 10978177, 9890893, 15212693]; Tyr307 [HPRD, KEA, Li2012, PhosphoSite, SIGNOR, phosphoELM; PMID 10734310, 16497976]; Tyr373 [BEL-Large-Corpus, HPRD, KEA, Li2012, PhosphoSite, SIGNOR, phosphoELM; PMID 10978177, 16497976, 17389395, 10734310, 10753869, 9890893, 15212693]; Tyr406 [HPRD, KEA, Li2012, PhosphoSite, SIGNOR, phosphoELM; PMID 10734310, 16497976, 17016520, 17389395, 19901323, 10753869, 9890893]; Tyr447 [BEL-Large-Corpus, HPRD, KEA, Li2012, PhosphoSite, SIGNOR, phosphoELM; PMID 10734310, 10978177, 9890893, 15212693]; Tyr472 [HPRD, KEA, Li2012, PhosphoSite, SIGNOR, phosphoELM; PMID 10734310, 10978177, 9890893]; Tyr589 [HPRD, KEA, Li2012, PhosphoSite, SIGNOR, phosphoELM; PMID 10734310, 10978177, 9890893]; Tyr619 [HPRD, KEA, PhosphoSite, phosphoELM; PMID 10734310, 10978177, 9890893]; Tyr627 [BEL-Large-Corpus, HPRD, KEA, Li2012, PhosphoSite, RLIMS-P, SIGNOR, phosphoELM; PMID 10734310, 17016520, 17389395, 20068231, 10978177, 11779868, 9890893]; Tyr657 [HPRD, KEA, PhosphoSite, phosphoELM; PMID 10734310, 17016520, 17389395, 20068231, 10978177, 9890893]; Tyr659 [BEL-Large-Corpus, HPRD, KEA, Li2012, PhosphoSite, SIGNOR, phosphoELM; PMID 10734310, 16497976, 17389395, 18669648, 10978177, 11779868, 9890893, 15212693]; Tyr689 [HPRD, KEA, PhosphoSite, phosphoELM; PMID 10734310, 16497976, 17389395, 18669648, 10978177, 9890893]
GLUD1: Tyr135 [SIGNOR; PMID 36516759]
GNAI1: Tyr154 [PhosphoSite, SIGNOR; PMID 33139573]; Tyr155 [PhosphoSite, SIGNOR; PMID 33139573]; Tyr320 [PhosphoSite, SIGNOR; PMID 33139573]
GPRC5A: Tyr317 [PhosphoSite, REACH, SIGNOR; PMID 25311788]; Tyr320 [PhosphoSite, REACH, SIGNOR; PMID 25311788]; Tyr347 [PhosphoSite, REACH, SIGNOR; PMID 25311788]; Tyr350 [PhosphoSite, REACH, SIGNOR; PMID 25311788]
GRB2: Tyr168 [HPRD, KEA; PMID 11726515]; Tyr209 [HPRD, KEA, Li2012, PhosphoSite, REACH, SIGNOR, phosphoELM; PMID 11726515, 23181695]
GRK2: Tyr13 [REACH, SIGNOR; PMID 23904266]
GSTP1: Tyr4 [PhosphoSite, RLIMS-P, SIGNOR; PMID 19254954, 26429914]; Tyr8 [PhosphoSite, SIGNOR; PMID 19254954]; Tyr199 [PhosphoSite, RLIMS-P, SIGNOR, Sparser, dbPTM; PMID 19254954, 26429914]
HDAC1: Tyr72 [PhosphoSite, Sparser; PMID 33976119]
HDAC6: Tyr570 [PhosphoSite, REACH, SIGNOR, Sparser; PMID 20029029, 21151618, 22896792, 23084749, 30854521, 32683534]
HGS: Tyr329 [HPRD, KEA, Li2012, PhosphoSite, SIGNOR, phosphoELM; PMID 12953068, 17016520]; Tyr334 [SIGNOR; PMID 12953068]
HIP1: Tyr152 [PhosphoSite]
IKBKE: Tyr153 [PhosphoSite, REACH, SIGNOR, Sparser; PMID 27287717, 31733040]; Tyr179 [PhosphoSite, REACH, RLIMS-P, SIGNOR, Sparser; PMID 27287717, 31733040]
KCND3: Tyr136 [PhosphoSite, SIGNOR; PMID 22198508]
KCNJ4: Tyr234 [PhosphoSite, SIGNOR; PMID 21486282]
KCNN1: Tyr109 [PhosphoSite, SIGNOR; PMID 23496660]
LRRK1: Tyr971 [PhosphoSite, SIGNOR; PMID 22337768]
LYN: Tyr32 [PhosphoSite, REACH, SIGNOR; PMID 23764002, 25071818]
MUC1: Tyr229 [HPRD, KEA; PMID 11152665, 11483589]; Tyr238 [HPRD, KEA; PMID 11152665, 11483589]; Tyr247 [HPRD, KEA; PMID 11483589]; Tyr1229 [BEL-Large-Corpus, HPRD, KEA, Li2012, SIGNOR, phosphoELM; PMID 11152665, 11483589, 14521915, 15212693]
MYL12A: Tyr155 [PhosphoSite]
MYL9: Tyr143 [BEL-Large-Corpus, KEA, PhosphoSite, phosphoELM; PMID 8578591, 96108162, 15212693]; Tyr156 [BEL-Large-Corpus, KEA, PhosphoSite, phosphoELM; PMID 8578591, 96108162, 15212693]
NIBAN2: Tyr593 [PhosphoSite, SIGNOR, Sparser; PMID 27111472, 31262713, 26721396]
PCNA: Tyr211 [PhosphoSite, REACH, RLIMS-P, SIGNOR, Sparser, dbPTM; PMID 17115032, 20587074, 20670598, 21220489, 22238610, 22692198, 23542172, 23593472, 24655521, 25073158, 25675097, 26719139, 26725162, 28102297, 28157503, 28666590, 29140271, 30126151, 30586904, 32120136, 33498235]
PDP1: Tyr381 [PhosphoSite, Sparser; PMID 24486017]
PELI1: Tyr154 [SIGNOR; PMID 36841821]; Thr264 [SIGNOR; PMID 36841821]
PFKP: Tyr64 [PhosphoSite, REACH, RLIMS-P, Sparser; PMID 29677490, 30234009, 30376896, 32195176]
PKIA: Tyr8 [HPRD, KEA, SIGNOR, phosphoELM; PMID 1956339, 2434500]
PKM: Tyr148 [PhosphoSite, REACH, SIGNOR, Sparser; PMID 26759242]
PLCG1: Tyr472 [BEL-Large-Corpus, HPRD, KEA, Li2012, PhosphoSite, SIGNOR, phosphoELM; PMID 12601080, 1689310, 19901323, 1708307, 7991458, 15212693, 15864276]; Tyr771 [BEL-Large-Corpus, HPRD, KEA, Li2012, PhosphoSite, REACH, SIGNOR, phosphoELM; PMID 15144186, 16497976, 1689310, 17016520, 17389395, 20068231, 7682059, 8657103, 12601080, 15592455, 16038803, 1708307, 17570479, 15212693, 15864276, 17561374]; Tyr783 [HPRD, KEA, PhosphoSite, REACH, SIGNOR, phosphoELM; PMID 16497976, 1689310, 17016520, 17389395, 20068231, 7682059, 8657103, 8885868, 12601080, 16038803, 16126727, 16153436, 1708307, 17561374, 9176240]; Tyr1253 [BEL-Large-Corpus, KEA, REACH, SIGNOR, phosphoELM; PMID 12601080, 15144186, 1689310, 17081983, 1708307, 7682059, 8885868, 15212693, 17561374]; Tyr1254 [HPRD, KEA, PhosphoSite, phosphoELM; PMID 12601080, 15144186, 1689310, 17081983, 1708307, 7682059, 8578591, 8885868]
PLD2: Tyr179 [HPRD, KEA, PhosphoSite, SIGNOR; PMID 9837959]; Tyr296 [PhosphoSite]
PPARD: Tyr108 [PhosphoSite]
PPARG: Tyr74 [PhosphoSite]; Tyr102 [SIGNOR; PMID 26718225]
PPP2CA: Tyr307 [PhosphoSite, phosphoELM]
PRKDC: Thr2609 [PhosphoSite]
PTK2: Tyr5 [PhosphoSite, SIGNOR; PMID 20802513]; Tyr194 [PhosphoSite, SIGNOR; PMID 20802513]
PTPN1: Tyr66 [HPRD, KEA, Li2012, PhosphoSite, SIGNOR, Sparser, dbPTM, phosphoELM; PMID 11106648, 11506178, 8999839, 9355745, 11223182]
RASA1: Tyr283 [HPRD, KEA; PMID 1850098]; Tyr460 [HPRD, KEA, Li2012, PhosphoSite, SIGNOR, Sparser, phosphoELM; PMID 1850098, 17570479, 7991458]
RGS16: Tyr168 [BEL-Large-Corpus, HPRD, KEA, PhosphoSite, SIGNOR, dbPTM, phosphoELM; PMID 11602604, 12588871, 15212693]; Tyr177 [HPRD, KEA, PhosphoSite, RLIMS-P, SIGNOR, phosphoELM; PMID 11602604, 12588871]
SCAMP1: Tyr37 [HPRD, KEA, SIGNOR; PMID 9658162]
SCAMP3: Tyr41 [HPRD, KEA, PhosphoSite, SIGNOR; PMID 15144186, 9658162]
SCD: Tyr14 [PhosphoSite]; Tyr41 [PhosphoSite]; Tyr55 [PhosphoSite]
SHC1: Tyr194 [PhosphoSite]; Tyr195 [PhosphoSite]; Tyr239 [PhosphoSite]; Tyr240 [PhosphoSite]; Tyr272 [PhosphoSite]; Tyr317 [PhosphoSite]; Tyr349 [HPRD, Li2012, PhosphoSite, REACH, Sparser, phosphoELM; PMID 26551075]; Tyr350 [BEL-Large-Corpus, HPRD, PhosphoSite, REACH, Sparser, phosphoELM; PMID 15951569, 26551075]; Tyr428 [HPRD, PhosphoSite, phosphoELM]
SHC3: Tyr218 [PhosphoSite, SIGNOR; PMID 11791173]; Tyr219 [PhosphoSite, SIGNOR; PMID 11791173]; Tyr256 [PhosphoSite]; Tyr257 [PhosphoSite]; Tyr283 [PhosphoSite, SIGNOR; PMID 11791173]; Tyr301 [PhosphoSite, SIGNOR; PMID 11791173]; Tyr341 [PhosphoSite]; Tyr342 [PhosphoSite]; Tyr379 [PhosphoSite]; Tyr380 [PhosphoSite]; Tyr406 [PhosphoSite]; Tyr424 [PhosphoSite]
SOX2: Tyr277 [PhosphoSite, REACH, SIGNOR, Sparser; PMID 31823521, 35048028]
SPRED1: Ser105 [PhosphoSite, REACH, SIGNOR; PMID 32697994]
SQSTM1: Tyr433 [PhosphoSite, SIGNOR; PMID 31931029]
STAM2: Tyr192 [BEL-Large-Corpus, HPRD, KEA, PhosphoSite, SIGNOR, phosphoELM; PMID 10993906, 11687594, 17389395, 19901323, 17081983, 15212693]
STAT1: Tyr701 [HPRD, KEA, Li2012, PhosphoSite, REACH, RLIMS-P, Sparser, phosphoELM; PMID 10918587, 11294897, 11839738, 12637327, 12817007, 15322115, 7543024, 7657660, 7690989, 10748192, 10982844, 11152457, 11438544, 7592750, 9355737, 15284024]
STAT5B: Tyr699 [HPRD, KEA, PhosphoSite, SIGNOR, phosphoELM; PMID 11751923, 17016520, 10830280, 12411494]; Tyr725 [BEL-Large-Corpus, HPRD, KEA, PhosphoSite, SIGNOR, phosphoELM; PMID 11751923]; Tyr740 [BEL-Large-Corpus, HPRD, KEA, PhosphoSite, SIGNOR, phosphoELM; PMID 11751923]; Tyr743 [HPRD, KEA, PhosphoSite, SIGNOR, phosphoELM; PMID 11751923]
STING1: Tyr245 [PhosphoSite, REACH, Sparser; PMID 34933455]
TLR3: Tyr858 [PhosphoSite, REACH, SIGNOR, Sparser; PMID 25022196]
TRIP13: Tyr56 [PhosphoSite, SIGNOR, Sparser; PMID 32860853, 34111559]; Tyr206 [PhosphoSite]
USP8: Tyr717 [PhosphoSite, REACH, SIGNOR, Sparser; PMID 29472535, 32512887, 34177595]; Tyr810 [PhosphoSite, REACH, SIGNOR, Sparser; PMID 29472535, 32512887, 34177595]
VAV2: Tyr142 [HPRD, KEA, PhosphoSite, REACH, SIGNOR, dbPTM, phosphoELM; PMID 12454019, 17016520, 17389395]; Tyr159 [HPRD, KEA, PhosphoSite, REACH, RLIMS-P, SIGNOR, dbPTM, phosphoELM; PMID 11516622, 12454019]; Tyr172 [HPRD, KEA, PhosphoSite, REACH, SIGNOR, dbPTM, phosphoELM; PMID 12454019]
ZNRF1: Tyr103 [REACH, RLIMS-P, SIGNOR, Sparser; PMID 26572619, 26572622, 33996800]

Enzyme: EGFR
Protein name: Epidermal growth factor receptor